# Pretomanid Predicted Metabolism Pathway (PW176354)

Organism: Homo sapiens
Category: Metabolic

## Description
Metabolites of sildenafil are predicted with biotransformer.

## Proteins
Cytochrome P450 3A4 (CYP3A4, P08684)

## Compounds and other labels in the diagram
Liver

## References
PMID 35536252